Category: receptor
Organism: Homo sapiens
Source: HPMR, functional category of intercellular communication

Members (864):
1. ACKR1, ACKR3, ACKR4, ACVR1B, ACVR1C, ACVR2A, ACVR2B, ACVRL1, ADCYAP1R1, ADGRA1, ADGRA2, ADGRA3, ADGRB1, ADGRB2, ADGRB3, ADGRD1, ADGRD2, ADGRE1, ADGRE3, ADGRE4P, ADGRE5, ADGRF1, ADGRF2P, ADGRF3, ADGRF4, ADGRF5, ADGRG1, ADGRG2, ADGRG3, ADGRG4, ADGRG5, ADGRG6, ADGRG7, ADGRL1, ADGRL2, ADGRL3, ADGRL4, ADGRV1, ADIPOR1, ADIPOR2, ADORA1, ADORA2A, ADORA2B, ADORA3, ADRA1A, ADRA1B, ADRA1D, ADRA2A, ADRA2B, ADRA2C
2. ADRB1, ADRB2, ADRB3, AGTR1, AGTR2, ALK, AMHR2, AMIGO1, APLNR, ASGR1, ASGR2, ATP6AP2, ATRN, AVPR1A, AVPR1B, AVPR2, AXL, BAMBI, BDKRB1, BDKRB2, BMPR1A, BMPR1B, BMPR2, BOC, BRS3, BUD31, C3AR1, C5AR1, C5AR2, CALCRL, CASR, CCKAR, CCKBR, CCR1, CCR10, CCR2, CCR3, CCR4, CCR5, CCR6, CCR7, CCR8, CCR9, CCRL2, CD207, CD248, CD27, CD300LB, CD36, CD37
3. CD3G, CD44, CD47, CD53, CD63, CD81, CD93, CDON, CELSR1, CELSR2, CELSR3, CHRM1, CHRM2, CHRM3, CHRM4, CHRM5, CLEC10A, CLEC12A, CLEC1B, CLEC2D, CLEC4M, CLEC5A, CMKLR1, CNR1, CNR2, CNTFR, CNTN1, CNTNAP1, COLEC12, CRHR1, CRHR2, CRLF1, CSF1R, CSF2RA, CSF2RB, CSF3R, CX3CR1, CXCR1, CXCR2, CXCR3, CXCR4, CXCR5, CXCR6, CYSLTR1, CYSLTR2, DCC, DDR1, DDR2, DGCR2, DRD1
4. DRD2, DRD3, DRD4, DRD5, EDA2R, EDAR, EDNRA, EDNRB, EGFR, EPHA1, EPHA2, EPHA3, EPHA4, EPHA5, EPHA6, EPHA7, EPHA8, EPHB1, EPHB2, EPHB3, EPHB4, EPHB6, EPOR, ERBB2, ERBB3, ERBB4, F2R, F2RL1, F2RL2, F2RL3, FAS, FCER2, FCGR3A, FCGR3B, FFAR1, FFAR2, FFAR3, FFAR4, FGFR1, FGFR2, FGFR3, FGFR4, FGFRL1, FLT1, FLT3, FLT4, FOLR1, FOLR2, FOLR3, FPR1
5. FPR2, FPR3, FSHR, FZD10, FZD2, FZD3, FZD4, FZD5, FZD6, FZD7, FZD8, FZD9, GABBR1, GABBR2, GALR1, GALR2, GALR3, GCGR, GFRA1, GFRA2, GFRA3, GFRA4, GHRHR, GHSR, GIPR, GLP1R, GLP2R, GNRHR2, GPBAR1, GPC1, GPER1, GPR101, GPR107, GPR108, GPR119, GPR132, GPR135, GPR137B, GPR137C, GPR139, GPR141, GPR142, GPR143, GPR146, GPR148, GPR150, GPR151, GPR152, GPR155, GPR156
6. GPR160, GPR161, GPR171, GPR173, GPR174, GPR176, GPR18, GPR182, GPR183, GPR19, GPR20, GPR21, GPR22, GPR25, GPR26, GPR27, GPR31, GPR32, GPR34, GPR35, GPR37L1, GPR39, GPR42, GPR45, GPR50, GPR52, GPR55, GPR61, GPR63, GPR65, GPR68, GPR75, GPR78, GPR82, GPR83, GPR84, GPR85, GPR87, GPR88, GPR89A, GPRC5A, GPRC5B, GPRC5C, GPRC5D, GPRC6A, GRM1, GRM2, GRM3, GRM4, GRM5
7. GRM6, GRM7, GRM8, GRPR, GUCY2C, GUCY2F, HCAR1, HCAR2, HCAR3, HCRTR1, HCRTR2, HEXIM1, HHIP, HMMR, HRH1, HRH2, HRH3, HRH4, HTR1A, HTR1B, HTR1E, HTR1F, HTR2A, HTR2B, HTR2C, HTR4, HTR5A, HTR6, HTR7, IFNAR1, IFNAR2, IFNGR1, IFNGR2, IFNLR1, IGF1R, IGF2R, IL10RA, IL10RB, IL11RA, IL12RB1, IL12RB2, IL13RA1, IL13RA2, IL15RA, IL17RA, IL17RB, IL17RC, IL18R1, IL18RAP, IL1R1
8. IL1R2, IL1RAPL1, IL1RAPL2, IL1RL1, IL20RA, IL20RB, IL21R, IL22RA1, IL22RA2, IL23R, IL2RA, IL2RB, IL2RG, IL31RA, IL3RA, IL4R, IL6R, IL6ST, IL7R, IL9R, INSRR, ITGA10, ITGA11, ITGA2B, ITGA3, ITGA4, ITGA5, ITGA6, ITGA7, ITGA8, ITGA9, ITGAD, ITGAE, ITGAL, ITGAM, ITGAV, ITGAX, ITGB1, ITGB1BP1, ITGB2, ITGB3, ITGB4, ITGB5, ITGB6, ITGB7, ITGB8, ITGBL1, IZUMO1, KDR, KIR2DL1
9. KIR2DL2, KIR2DL3, KIR2DL4, KIR2DS1, KIR2DS2, KIR2DS3, KIR2DS4, KIR2DS5, KIR3DL1, KIR3DL2, KIR3DS1, KISS1R, KLRB1, KLRC1, KLRC2, KLRC3, KLRC4, KLRD1, KLRF1, KLRG1, KLRK1, KREMEN1, KREMEN2, LAYN, LEPR, LGR4, LGR5, LGR6, LHCGR, LIFR, LILRA1, LILRA3, LILRB1, LILRB2, LILRB3, LILRB4, LILRB5, LINGO1, LINGO2, LINGO3, LINGO4, LPAR2, LPAR3, LPAR4, LPAR5, LPAR6, LRP10, LRP11, LRP12, LRP2
10. LRP3, LRP5, LRP8, LRRC4B, LRRC4C, LTB4R, LTB4R2, LTBR, LTK, LY75, MAGED1, MAS1, MAS1L, MC1R, MC2R, MC3R, MC4R, MC5R, MCHR1, MCHR2, MEGF11, MERTK, MET, MLNR, MRC1, MRC2, MRGPRD, MRGPRE, MRGPRF, MRGPRX1, MRGPRX2, MRGPRX3, MRGPRX4, MST1R, MTNR1A, MTNR1B, MUSK, NCR1, NCR2, NCR3, NCSTN, NECTIN1, NECTIN2, NECTIN4, NEO1, NGFR, NMBR, NMUR1, NMUR2, NOTCH1
11. NOTCH2, NOTCH3, NOTCH4, NPBWR1, NPBWR2, NPFFR1, NPFFR2, NPR1, NPR2, NPR3, NPSR1, NPY1R, NPY2R, NPY4R, NPY5R, NPY6R, NRP1, NRP2, NRXN1, NRXN2, NRXN3, NTRK1, NTRK2, NTRK3, NTSR1, NTSR2, OGFR, OPN1LW, OPN1MW, OPN1SW, OPN3, OPN4, OPN5, OPRK1, OPRL1, OPRM1, OR10A4, OR10A5, OR10A7, OR10AD1, OR10G8, OR10G9, OR10H1, OR10H2, OR10H3, OR10H4, OR10J1, OR10J5, OR10Q1, OR10S1
12. OR10T2, OR10X1, OR10Z1, OR11A1, OR11H6, OR12D2, OR12D3, OR13C3, OR13C4, OR13C5, OR13C9, OR14A16, OR14C36, OR14L1, OR1A1, OR1A2, OR1D2, OR1D4, OR1E1, OR1E2, OR1F1, OR1F2P, OR1G1, OR1I1, OR1L8, OR1M1, OR1S1, OR1S2, OR2A4, OR2AG1, OR2AP1, OR2B11, OR2B2, OR2C1, OR2C3, OR2D2, OR2D3, OR2F1, OR2H1, OR2H2, OR2M5, OR2S2, OR2T10, OR2T12, OR2T34, OR2T4, OR2W1, OR2Y1, OR3A1, OR3A3
13. OR4C12, OR4D2, OR4F3, OR4K14, OR4L1, OR4S1, OR4S2, OR4X2, OR51A7, OR51B2, OR51B4, OR51E2, OR51F1, OR51L1, OR51S1, OR52A1, OR52B2, OR52R1, OR52W1, OR52Z1P, OR56B4, OR5A2, OR5AR1, OR5B21, OR5D18, OR5I1, OR5L1, OR5M3, OR5M8, OR5P2, OR5P3, OR5T2, OR5V1, OR6A2, OR6C6, OR6K6, OR6N1, OR6P1, OR6Q1, OR6T1, OR7A17, OR7A5, OR7C2, OR7D2, OR7D4, OR8B12, OR8B4, OR8B8, OR8H1, OR8I2
14. OR8K3, OR8K5, OR8U3, OR9G4, OR9I1, OSMR, OXER1, OXGR1, OXTR, P2RY1, P2RY10, P2RY11, P2RY12, P2RY13, P2RY14, P2RY2, P2RY4, P2RY6, P2RY8, PAQR3, PAQR5, PAQR6, PAQR7, PAQR9, PDGFRA, PDGFRB, PLA2R1, PLAUR, PLXNA1, PLXNA2, PLXNA3, PLXNA4, PLXNB1, PLXNB2, PLXNB3, PLXNC1, PLXND1, PRLHR, PRLR, PROCR, PROKR1, PROKR2, PRPH, PRPH2, PTAFR, PTCH1, PTCH2, PTGDR, PTGDR2, PTGER1
15. PTGER2, PTGER3, PTGER4, PTGFR, PTGIR, PTH1R, PTH2R, PTK7, PTPRD, PTPRE, PTPRF, PTPRG, PTPRH, PTPRJ, PTPRK, PTPRM, PTPRN2, PTPRO, PTPRS, PTPRT, PTPRU, PTPRZ1, QRFPR, RAMP1, RAMP2, RAMP3, RASSF8, RELL1, RELL2, RELT, RET, RGR, RHO, ROBO1, ROBO2, ROBO3, ROBO4, ROM1, ROR1, ROR2, ROS1, RPSA, RRH, RTN4R, RXFP1, RXFP2, RXFP3, RXFP4, RYK, S1PR2
16. S1PR3, S1PR4, S1PR5, SCARB1, SCARF1, SCTR, SDC1, SDC2, SDC3, SELL, SELP, SEZ6L2, SIGMAR1, SMO, SSTR1, SSTR2, SSTR3, SSTR4, SSTR5, STAB2, STRA6, SUCNR1, TAAR2, TAAR3P, TAAR5, TAAR6, TAAR8, TAAR9, TACR2, TAS1R1, TAS1R2, TAS1R3, TBXA2R, TEK, TFG, TFR2, TFRC, TGFBR1, TGFBR2, TGFBR3, THBD, TIE1, TLR10, TLR2, TLR3, TLR4, TLR5, TLR6, TLR7, TLR8
17. TLR9, TM4SF1, TM4SF4, TM4SF5, TM7SF3, TMEFF1, TMEM11, TMEM181, TNFRSF10A, TNFRSF10B, TNFRSF10C, TNFRSF10D, TNFRSF11A, TNFRSF11B, TNFRSF12A, TNFRSF13B, TNFRSF13C, TNFRSF14, TNFRSF17, TNFRSF18, TNFRSF1A, TNFRSF1B, TNFRSF21, TNFRSF25, TNFRSF4, TNFRSF6B, TNFRSF8, TNFRSF9, TPRA1, TRAF5, TREM1, TREM2, TRHR, TSHR, TSPAN1, TSPAN10, TSPAN12, TSPAN13, TSPAN15, TSPAN16, TSPAN17, TSPAN18, TSPAN19, TSPAN2, TSPAN31, TSPAN32, TSPAN4, TSPAN6, TSPAN7, TSPAN8
18. TSPAN9, TYRO3, UNC5A, UNC5B, UNC5C, UNC5D, UPK1A, UPK1B, UTS2R, VIPR1, VIPR2, VLDLR, WLS, XCR1